Organism: Homo sapiens
Source: CollecTRI2
Regulator class: candidate transcription cofactor
Content: signed links from curated resources and from text mining of abstracts (ExTRI2); counts in brackets are statements of an increase or a decrease

Repressed targets (2):
- GBA3 (glucosylceramidase beta 3 (gene/pseudogene)): ExTRI2; PMID 27626656
- TTK (TTK protein kinase): ExTRI2; PMID 25439736

Regulator: SMC6 (structural maintenance of chromosomes 6)
